Curated chemical-gene interactions, Comparative Toxicogenomics Database
Organism: Homo sapiens

The compound results in decreased expression of protein:
- AGA, GLTP, MBNL1, MKI67, NDUFAB1, S100A8 (PMID 36933457)

The compound results in increased expression of protein:
- B2M, BLOC1S2, MPP7, NEXN, S100A6 (PMID 36933457)

Effects on cell and tissue processes:
- the compound affects acetyl-CoA metabolic process, in Lung, Cell Line, Tumor (PMID 36933457)
- the compound affects acetyl-CoA metabolic process, in Lung, Cell Line, Tumor, Serum (PMID 36933457)
- [the compound affects acetyl-CoA metabolic process] which affects the abundance of Acetyl Coenzyme A, in Lung, Cell Line, Tumor (PMID 36933457)
- [the compound affects acetyl-CoA metabolic process] which affects the abundance of Acetyl Coenzyme A, in Lung, Cell Line, Tumor, Serum (PMID 36933457)
- the compound affects acylglycerol metabolic process, in Lung, Cell Line, Tumor, Serum (PMID 36933457)
- [the compound affects acylglycerol metabolic process] which affects the abundance of 1-stearoyl-2-arachidonoylglycerol, in Lung, Cell Line, Tumor, Serum (PMID 36933457)
- the compound affects alcohol metabolic process, in Lung, Cell Line, Tumor, Serum (PMID 36933457)
- [the compound affects alcohol metabolic process] which affects the abundance of 2-amino-1-phenylethanol, in Lung, Cell Line, Tumor, Serum (PMID 36933457)
- [the compound affects alcohol metabolic process] which affects the abundance of N-oleoylethanolamine, in Lung, Cell Line, Tumor, Serum (PMID 36933457)
- [the compound affects alcohol metabolic process] which affects the abundance of Sphingosine, in Lung, Cell Line, Tumor, Serum (PMID 36933457)
- the compound affects amino-acid betaine metabolic process, in Lung, Cell Line, Tumor, Serum (PMID 36933457)
- [the compound affects amino-acid betaine metabolic process] which affects the abundance of Betaine, in Lung, Cell Line, Tumor, Serum (PMID 36933457)
- the compound affects amino acid metabolic process, in Lung, Cell Line, Tumor (PMID 36933457)
- the compound affects amino acid metabolic process, in Lung, Cell Line, Tumor, Serum (PMID 36933457)
- [the compound affects amino acid metabolic process] which affects the abundance of aceturic acid, in Lung, Cell Line, Tumor, Serum (PMID 36933457)
- [the compound affects amino acid metabolic process] which affects the abundance of Isoleucine, in Lung, Cell Line, Tumor, Serum (PMID 36933457)
- [the compound affects amino acid metabolic process] which affects the abundance of Methionine, in Lung, Cell Line, Tumor (PMID 36933457)
- [the compound affects amino acid metabolic process] which affects the abundance of N-acetylalanine, in Lung, Cell Line, Tumor, Serum (PMID 36933457)
- [the compound affects amino acid metabolic process] which affects the abundance of N(omega)-hydroxyarginine, in Lung, Cell Line, Tumor, Serum (PMID 36933457)
- [the compound affects amino acid metabolic process] which affects the abundance of Phenylalanine, in Lung, Cell Line, Tumor, Serum (PMID 36933457)
- [the compound affects amino acid metabolic process] which affects the abundance of Tryptophan, in Lung, Cell Line, Tumor, Serum (PMID 36933457)
- the compound affects arachidonic acid metabolic process, in Lung, Cell Line, Tumor (PMID 36933457)
- the compound affects arachidonic acid metabolic process, in Lung, Cell Line, Tumor, Serum (PMID 36933457)
- [the compound affects arachidonic acid metabolic process] which affects the abundance of 12-Hydroxy-5,8,10,14-eicosatetraenoic Acid, in Lung, Cell Line, Tumor (PMID 36933457)
- [the compound affects arachidonic acid metabolic process] which affects the abundance of 12-Hydroxy-5,8,10,14-eicosatetraenoic Acid, in Lung, Cell Line, Tumor, Serum (PMID 36933457)
- [the compound affects arachidonic acid metabolic process] which affects the abundance of 20-hydroxy-5,8,11,14-eicosatetraenoic acid, in Lung, Cell Line, Tumor, Serum (PMID 36933457)
- [the compound affects arachidonic acid metabolic process] which affects the abundance of Arachidonic Acid, in Lung, Cell Line, Tumor, Serum (PMID 36933457)
- [the compound affects arachidonic acid metabolic process] which affects the abundance of Thromboxane B2, in Lung, Cell Line, Tumor (PMID 36933457)
- the compound affects butyrate metabolic process, in Lung, Cell Line, Tumor, Serum (PMID 36933457)
- [the compound affects butyrate metabolic process] which affects the abundance of 3-Hydroxybutyric Acid, in Lung, Cell Line, Tumor, Serum (PMID 36933457)
- the compound affects carbohydrate metabolic process, in Lung, Cell Line, Tumor (PMID 36933457)
- the compound affects carbohydrate metabolic process, in Lung, Cell Line, Tumor, Serum (PMID 36933457)
- [the compound affects carbohydrate metabolic process] which affects the abundance of erythrose 4-phosphate, in Lung, Cell Line, Tumor (PMID 36933457)
- [the compound affects carbohydrate metabolic process] which affects the abundance of Gluconates, in Lung, Cell Line, Tumor, Serum (PMID 36933457)
- [the compound affects carbohydrate metabolic process] which affects the abundance of iditol, in Lung, Cell Line, Tumor, Serum (PMID 36933457)
- [the compound affects carbohydrate metabolic process] which affects the abundance of Rhamnose, in Lung, Cell Line, Tumor, Serum (PMID 36933457)
- [the compound affects carbohydrate metabolic process] which affects the abundance of threitol, in Lung, Cell Line, Tumor, Serum (PMID 36933457)
- the compound affects carboxylic acid metabolic process, in Lung, Cell Line, Tumor (PMID 36933457)
- the compound affects carboxylic acid metabolic process, in Lung, Cell Line, Tumor, Serum (PMID 36933457)
- [the compound affects carboxylic acid metabolic process] which affects the abundance of aurin, in Lung, Cell Line, Tumor (PMID 36933457)
- [the compound affects carboxylic acid metabolic process] which affects the abundance of cinnamic acid, in Lung, Cell Line, Tumor, Serum (PMID 36933457)
- the compound affects carnitine metabolic process, in Lung, Cell Line, Tumor, Serum (PMID 36933457)
- [the compound affects carnitine metabolic process] which affects the abundance of Acetylcarnitine, in Lung, Cell Line, Tumor, Serum (PMID 36933457)
- [the compound affects carnitine metabolic process] which affects the abundance of decanoylcarnitine, in Lung, Cell Line, Tumor, Serum (PMID 36933457)
- the compound results in decreased cell migration, in Lung, Cell Line, Tumor (PMID 36933457)
- the compound results in decreased cell population proliferation, in Lung, Cell Line, Tumor (PMID 36933457)
- [the compound results in decreased cell population proliferation] which results in decreased expression of MKI67 protein, in Lung, Cell Line, Tumor (PMID 36933457)
- the compound affects cholesterol metabolic process, in Lung, Cell Line, Tumor, Serum (PMID 36933457)
- [the compound affects cholesterol metabolic process] which affects the abundance of cholesteryl sulfate, in Lung, Cell Line, Tumor, Serum (PMID 36933457)
- the compound affects fatty acid metabolic process, in Lung, Cell Line, Tumor, Serum (PMID 36933457)
- [the compound affects fatty acid metabolic process] which affects the abundance of 2-hydroxybutyric acid, in Lung, Cell Line, Tumor, Serum (PMID 36933457)
- [the compound affects fatty acid metabolic process] which affects the abundance of 3-hydroxydodecanoic acid, in Lung, Cell Line, Tumor, Serum (PMID 36933457)
- [the compound affects fatty acid metabolic process] which affects the abundance of hexadecanedioic acid, in Lung, Cell Line, Tumor, Serum (PMID 36933457)
- [the compound affects fatty acid metabolic process] which affects the abundance of Linoleic Acid, in Lung, Cell Line, Tumor, Serum (PMID 36933457)
- [the compound affects fatty acid metabolic process] which affects the abundance of margaric acid, in Lung, Cell Line, Tumor, Serum (PMID 36933457)
- [the compound affects fatty acid metabolic process] which affects the abundance of Oleic Acid, in Lung, Cell Line, Tumor, Serum (PMID 36933457)
- [the compound affects fatty acid metabolic process] which affects the abundance of palmitoleic acid, in Lung, Cell Line, Tumor, Serum (PMID 36933457)
- [the compound affects fatty acid metabolic process] which affects the abundance of pentadecanoic acid, in Lung, Cell Line, Tumor, Serum (PMID 36933457)
- the compound affects histamine metabolic process, in Lung, Cell Line, Tumor (PMID 36933457)
- the compound affects histamine metabolic process, in Lung, Cell Line, Tumor, Serum (PMID 36933457)
- [the compound affects histamine metabolic process] which affects the abundance of Histamine, in Lung, Cell Line, Tumor, Serum (PMID 36933457)
- [the compound affects histamine metabolic process] which affects the abundance of tele-methylhistamine, in Lung, Cell Line, Tumor (PMID 36933457)
- the compound affects hydrocarbon metabolic process, in Lung, Cell Line, Tumor, Serum (PMID 36933457)
- [the compound affects hydrocarbon metabolic process] which affects the abundance of Pravastatin, in Lung, Cell Line, Tumor, Serum (PMID 36933457)
- the compound affects hypoxanthine metabolic process, in Lung, Cell Line, Tumor, Serum (PMID 36933457)
- [the compound affects hypoxanthine metabolic process] which affects the abundance of Hypoxanthine, in Lung, Cell Line, Tumor, Serum (PMID 36933457)
- the compound affects icosanoid metabolic process, in Lung, Cell Line, Tumor, Serum (PMID 36933457)
- [the compound affects icosanoid metabolic process] which affects the abundance of Eicosapentaenoic Acid, in Lung, Cell Line, Tumor, Serum (PMID 36933457)
- the compound affects indole metabolic process, in Lung, Cell Line, Tumor, Serum (PMID 36933457)
- [the compound affects indole metabolic process] which affects the abundance of indol-3-yl pyruvic acid, in Lung, Cell Line, Tumor, Serum (PMID 36933457)
- the compound affects N-acetylneuraminate metabolic process, in Lung, Cell Line, Tumor (PMID 36933457)
- [the compound affects N-acetylneuraminate metabolic process] which affects the abundance of N-Acetylneuraminic Acid, in Lung, Cell Line, Tumor (PMID 36933457)
- the compound affects NAD metabolic process, in Lung, Cell Line, Tumor, Serum (PMID 36933457)
- [the compound affects NAD metabolic process] which affects the abundance of N(1)-methylnicotinamide, in Lung, Cell Line, Tumor, Serum (PMID 36933457)
- [the compound affects NAD metabolic process] which affects the abundance of N'-methyl-2-pyridone-5-carboxamide, in Lung, Cell Line, Tumor, Serum (PMID 36933457)
- the compound affects phospholipid metabolic process, in Lung, Cell Line, Tumor (PMID 36933457)
- [the compound affects phospholipid metabolic process] which affects the abundance of alpha-glycerophosphoric acid, in Lung, Cell Line, Tumor (PMID 36933457)
- [the compound affects phospholipid metabolic process] which affects the abundance of Glycerylphosphorylcholine, in Lung, Cell Line, Tumor (PMID 36933457)
- the compound affects phthalate metabolic process, in Lung, Cell Line, Tumor, Serum (PMID 36933457)
- [the compound affects phthalate metabolic process] which affects the abundance of Diethylhexyl Phthalate, in Lung, Cell Line, Tumor, Serum (PMID 36933457)
- the compound affects prostaglandin metabolic process, in Lung, Cell Line, Tumor (PMID 36933457)
- [the compound affects prostaglandin metabolic process] which affects the abundance of Dinoprost, in Lung, Cell Line, Tumor (PMID 36933457)
- the compound affects pteridine metabolic process, in Lung, Cell Line, Tumor (PMID 36933457)
- [the compound affects pteridine metabolic process] which affects the abundance of 7,8-dimethylalloxazine, in Lung, Cell Line, Tumor (PMID 36933457)
- [the compound affects pteridine metabolic process] which affects the abundance of Riboflavin, in Lung, Cell Line, Tumor (PMID 36933457)
- the compound affects purine nucleoside metabolic process, in Lung, Cell Line, Tumor, Serum (PMID 36933457)
- [the compound affects purine nucleoside metabolic process] which affects the abundance of N-methyladenosine, in Lung, Cell Line, Tumor, Serum (PMID 36933457)
- the compound affects purine nucleotide metabolic process, in Lung, Cell Line, Tumor (PMID 36933457)
- [the compound affects purine nucleotide metabolic process] which affects the abundance of aspartyl adenylate, in Lung, Cell Line, Tumor (PMID 36933457)
- [the compound affects purine nucleotide metabolic process] which affects the abundance of Guanosine Monophosphate, in Lung, Cell Line, Tumor (PMID 36933457)
- the compound affects pyridine metabolic process, in Lung, Cell Line, Tumor (PMID 36933457)
- the compound affects pyridine metabolic process, in Lung, Cell Line, Tumor, Serum (PMID 36933457)
- [the compound affects pyridine metabolic process] which affects the abundance of nicotinamide N-oxide, in Lung, Cell Line, Tumor (PMID 36933457)
- [the compound affects pyridine metabolic process] which affects the abundance of nicotinamide N-oxide, in Lung, Cell Line, Tumor, Serum (PMID 36933457)
- the compound affects pyrimidine nucleotide metabolic process, in Lung, Cell Line, Tumor (PMID 36933457)
- [the compound affects pyrimidine nucleotide metabolic process] which affects the abundance of Cytidine Monophosphate, in Lung, Cell Line, Tumor (PMID 36933457)
- the compound affects ribonucleoside metabolic process, in Lung, Cell Line, Tumor (PMID 36933457)
- the compound affects ribonucleoside metabolic process, in Lung, Cell Line, Tumor, Serum (PMID 36933457)
- [the compound affects ribonucleoside metabolic process] which affects the abundance of acadesine, in Lung, Cell Line, Tumor, Serum (PMID 36933457)
- [the compound affects ribonucleoside metabolic process] which affects the abundance of Cytidine Monophosphate, in Lung, Cell Line, Tumor (PMID 36933457)
- the compound affects steroid metabolic process, in Lung, Cell Line, Tumor, Serum (PMID 36933457)
- [the compound affects steroid metabolic process] which affects the abundance of Chenodeoxycholic Acid, in Lung, Cell Line, Tumor, Serum (PMID 36933457)
- [the compound affects steroid metabolic process] which affects the abundance of Corticosterone, in Lung, Cell Line, Tumor, Serum (PMID 36933457)
- [the compound affects steroid metabolic process] which affects the abundance of Hydrocortisone, in Lung, Cell Line, Tumor, Serum (PMID 36933457)
- [the compound affects steroid metabolic process] which affects the abundance of Taurochenodeoxycholic Acid, in Lung, Cell Line, Tumor, Serum (PMID 36933457)
- the compound affects urea metabolic process, in Lung, Cell Line, Tumor, Serum (PMID 36933457)
- [the compound affects urea metabolic process] which affects the abundance of Urea, in Lung, Cell Line, Tumor, Serum (PMID 36933457)
- the compound affects xanthine metabolic process, in Lung, Cell Line, Tumor, Serum (PMID 36933457)
- [the compound affects xanthine metabolic process] which affects the abundance of Oxypurinol, in Lung, Cell Line, Tumor, Serum (PMID 36933457)
- [the compound affects xanthine metabolic process] which affects the abundance of Xanthine, in Lung, Cell Line, Tumor, Serum (PMID 36933457)

Compound: shuanghuang shengbai (MeSH C000617180)
